A compound

Properties:
  Formula: C19H25NO4
  Exact mass: 331.1784
  Mol weight: 331.41

Name of this compound: O-Methyllycorenine
KEGG compound C12241

Cross-references:
  PubChem: 14386
  ChEBI: 31928
  KNApSAcK: C00024420
  NIKKAJI: J649.144H
